MNXR141935: NTP:gentamicin 2''-nucleotidyltransferase

Reaction: diphosphate (MNXM11) + 2''-nucleotidylgentamycin (MNXM6657) = NTP (MNXM729018) + Gentamicin (MNXM93416)
Not balanced or not checked.
EC numbers: 2.7.7.46 (gentamicin 2''-nucleotidyltransferase)

The same reaction in each source database:
- ModelSEED rxn01756 (NTP:gentamicin 2''-nucleotidyltransferase; R02432): NTP + Gentamicin = PPi + 6 H+ + 2''-Nucleotidylgentamicin
